The role of BnaC04
BnaC04.bZIP16 can be phosphorylated and inhibited by BnaA06.SnRK2 and negatively regulates the accumulation of fatty acids in Brassica napus
. Wei Hui, et al. Plant J. 2025 Oct 03;124(1). PMC12494420, F8

Model of the role of BnaC04.bZIP16 in regulating fatty acid metabolism in B. napus.By directly inhibiting the expression of BnaA08.OLEOSIN1 and BnaC05.PDH‐E1 BETA, BnaC04.bZIP16 negatively regulates the fatty acid metabolism pathway and reduces fatty acid content in B. napus and Arabidopsis seeds. BnaC04.bZIP16 can be phosphorylated by BnaA06.SnRK2, and phosphorylation reduces protein stability and weakens the binding strength of BnaC04.bZIP16 to BnaA08.OLEOSIN1 and BnaC03.PDH‐E1 BETA promoters. In conclusion, BnaC04.bZIP16 can negatively regulate the fatty acid content of seeds and can be used as a high‐quality genetic resource for B. napus genetic improvement
